XPO4 (Homo sapiens): relations recorded in Comparative Toxicogenomics Database
Gene-to-gene relations here were derived automatically, often by joining two papers through a shared chemical. They need not mean that one gene acts on the other.

XPO4 has its state changed by AQP7 [PMID 11972053, 32406909]; AQP9 [PMID 11972053, 19341753, 32406909]; AS3MT [PMID 28537708, 32406909]; CTSL [PMID 23968587, 32406909]; GSTO1 [PMID 16930657, 32406909]; PNP [PMID 12928150, 19248796, 32406909]; SLCO1B1 [PMID 16479312, 32406909].
XPO4 is affected by 17beta-estradiol [PMID 23019147, 31614463]; 2,3,7,8-tetrachlorodibenzodioxine [PMID 20106945, 21570461, 21632981, 22574217, 32109520]; 2,4,6-tribromophenol [PMID 31675489]; 2,4-dibromophenyl 2,4,6-tribromophenyl ether [PMID 31675489]; 3,3',5,5'-tetrabromobisphenol A [PMID 31675489]; Arsenic [PMID 25304211]; Resveratrol [PMID 23557933]; acrolein [PMID 32699268]; aflatoxin B1 [PMID 27153756]; alpha-pinene [PMID 32699268]; aristolochic acid A [PMID 33212167]; arsenite(3-) [PMID 32406909]; atrazine [PMID 22378314]; benzo[a]pyrene [PMID 20064835]; bisphenol A [PMID 31675489]; butanal [PMID 26079696]; cadmium atom [PMID 35301059]; cadmium dichloride [PMID 26220685]; cisplatin [PMID 27594783]; coumarin [PMID 35688186]; cyclosporin A [PMID 20106945]; decabromodiphenyl ether [PMID 31675489]; doxorubicin [PMID 29803840]; formaldehyde [PMID 23649840]; hydrogen peroxide [PMID 18951874].
XPO4 is affected by ivermectin [PMID 32959892]; methylmercury chloride [PMID 28001369]; nickel atom [PMID 25583101]; ozone [PMID 32699268]; silicon dioxide [PMID 25895662]; sodium arsenite [PMID 30528433]; sunitinib [PMID 31533062]; trichostatin A [PMID 28542535]; triclosan [PMID 30510588]; valproic acid [PMID 19136453, 21427059, 23179753, 27188386]; volatile organic compound [PMID 32699268].
XPO4 is in a complex with G3BP1.